MNXR101951: Ammonia transport out via proton antiport

Reaction: PMF (MNXM01) [side 1] + NH4(+) (MNXM729302) [side 2] = PMF (MNXM01) [side 2] + NH4(+) (MNXM729302) [side 1]
Mass and charge balanced. Transport between compartments.
Compounds:
- PMF (MNXM01; mnx:PMF), H, charge 1, SMILES [H+]
- NH4(+) (MNXM729302; chebi:28938), H4N, charge 1, SMILES [H][N+]([H])([H])[H]

The same reaction in each source database:
- BiGG NH4t3pp (Ammonia transport out via proton antiport): H+ [cytosol] + Ammonium [periplasm] = Ammonium [cytosol] + H+ [periplasm]
- BiGG NH4t3r (Ammonia transport via proton antiport): H+ [cytosol] + Ammonium [extracellular] = Ammonium [cytosol] + H+ [extracellular]
- ModelSEED rxn29256 (TRANS-RXNBWI-115525.ce.maizeexp.AMMONIUM_AMMONIUM): NH3 [outside] + H+ [inside] = NH3 [inside] + H+ [outside]
- VMH NH4t3r: Ammonium [cytosol] + h [extracellular] => h [cytosol] + Ammonium [extracellular]
